Organism: Pseudomonas putida (strain ATCC 47054 / DSM 6125 / CFBP 8728 / NCIMB 11950 / KT2440)

Member: 3-dehydroshikimate dehydratase, gene quiC1 (PP_2554), UniProt Q88JU3, EC 4.2.1.118
  3-dehydroshikimate => 3,4-dihydroxybenzoate + H2O [RHEA:24848] PMID:27706847
  Cofactors: Co(2+), Ni(2+), Mg(2+), Mn(2+)
  Function: Catalyzes the conversion of 3-dehydroshikimate to protocatechuate (3,4-dihydroxybenzoate), a common intermediate of quinate and shikimate degradation pathways.
  Evidence for the pathway: experimental (PMID:27706847)

Pathway: 3,4-dihydroxybenzoate biosynthesis (aromatic compound metabolism) in Pseudomonas putida (strain ATCC 47054 / DSM 6125 / CFBP 8728 / NCIMB 11950 / KT2440).
